bothropasin
KEGG ortholog K20745
EC: 3.4.24.49

Functional classification:
- KEGG Orthology (KO) > Brite Hierarchies > Protein families: metabolism > Peptidases and inhibitors
- Enzymes > 3. Hydrolases > 3.4  Acting on peptide bonds (peptidases) > 3.4.24  Metalloendopeptidases > 3.4.24.49  bothropasin
- Peptidases and inhibitors > Metallo peptidases > Family M12: astacin/adamalysin family

References:
- Assakura MT et al. Molecular cloning and expression of structural domains of bothropasin, a P-III metalloproteinase from the venom of Bothrops jararaca. Toxicon 41:217-27 (2003) doi:10.1016/S0041-0101(02)00279-9
